MIR421 (microRNA 421)
Signalling relations curated in SPIKE. Organism: Homo sapiens.

- Downstream: MIR421 inhibits (-) RBMXL1. Western blot [Jiang 2010, PMID 19802518]
- Downstream: MIR421 inhibits (-) CBX7. Western blot [Jiang 2010, PMID 19802518]
- Downstream: MIR421 inhibits (-) ATM by mrna stability [Hu 2010, PMID 20080624] [Wan 2011, PMID 21741842]